Purine metabolism (Adenosine ribonucleotide biosynthesis) in Lactiplantibacillus plantarum
Subsystem of Ankrah2021 - Genome scale metabolic model of Drosophila gut microbe Lactobacillus plantarum (BioModels MODEL2002040006), a genome-scale metabolic model of Lactiplantibacillus plantarum. It holds 4 reactions and 4 genes.

reaction | equation | compartment | EC | gene rule | PMID
ADSS: Adenylosuccinate synthase | L-Aspartate + GTP + IMP => N6-(1,2-Dicarboxyethyl)-AMP + GDP + 2 H+ + Phosphate | cytoplasm | 6.3.4.4 | LpDm1_2423 | -
ADSL1r: Adenylsuccinate lyase | N6-(1,2-Dicarboxyethyl)-AMP <=> AMP + Fumarate | cytoplasm | 4.3.2.2 | LpDm1_2424 | -
ADK1: Adenylate kinase | AMP + ATP <=> 2 ADP | cytoplasm | 2.7.4.3 | LpDm1_1164 or LpDm1_1397 | -
ADK2: Adenylate kinase (Inorganic triphosphate) | AMP + Inorganic triphosphate <=> ADP + Diphosphate | cytoplasm | 2.7.4.3 | LpDm1_1164 | -

Genes: LpDm1_2423, LpDm1_2424, LpDm1_1164, LpDm1_1397